# TMEM139
Organism: Homo sapiens
Identifier: Q8IV31
Protein name: Transmembrane protein 139

Regulation collected from pathway and interaction resources:
- Binding partners, no direction known: SMURF2 [HPRD, SPIKE; PMID 15231748]

Intercellular roles and location: transmembrane, transmembrane predicted